Automatic matches of the figure's words to Homo sapiens gene names (unchecked): MAPK8, MAPK9, MAL, MRTFA, TIRAP, GSTZ1, MAPK10

Caption: Pro-oncogenic and anti-oncogenic roles of JNK signaling in cancers. (A) The JNK signaling plays a dual role in the occurrence and progression of different kinds of cancer, including hepatocellular carcinoma, multiple myeloma, prostate cancer, and oral cancer. (B) JNK signaling promotes the progression of glioblastoma and non-small-cell lung cancer. (C) Deficiency or inhibition of different JNKs promotes tumor formation in breast cancer, intestinal tumors, and papilloma. (D) Inhibition of the JNK pathway suppresses the tumorigenesis of ovarian cancer, skin cancer, and Burkitt lymphoma. Activation indicates sustained activation of the JNK pathway; inactivation represents deficiency of JNK1, JNK2, JNK3, or compound deficiency of JNK1 and JNK2; inactivation also indicates inhibition of JNK activity by JNK inhibitors such as SP600125
Paper: The Role of the Dysregulated JNK Signaling Pathway in the Pathogenesis of Human Diseases and Its Potential Therapeutic Strategies: A Comprehensive Review. Huaying Yan, et al. Biomolecules. 2024 Feb;14(2). PMC10887252, F6
Pathway figure: Pro-oncogenic and anti-oncogenic roles of JNK signaling in cancers
